PLG: innate immunity interactions
Curated in InnateDB. Organism: Homo sapiens.

- SUZ12 physically associates with PLG (physical association). anti bait coimmunoprecipitation, epithelial cell, prostate gland, PMID 24457600